XRCC3 (Homo sapiens): relations recorded in Comparative Toxicogenomics Database
Pathway Commons computed the links between genes from records about chemicals. Many just mean that two genes share a chemical or a treatment in the cited papers.

XRCC3 has its expression controlled by BRCA1 [PMID 16417649].
XRCC3 is affected by 2,2',4,4',5,5'-hexachlorobiphenyl [PMID 18948301]; 2,2',4,4'-Tetrabromodiphenyl ether [PMID 18948301]; 8'-apo-beta,psi-caroten-8'-al [PMID 17034753]; Arsenic Trioxide [PMID 17530438]; CGP 52608 [PMID 28238834]; Copper [PMID 20971185]; N,N-dimethylformamide [PMID 26387567]; N-acetyl-L-cysteine [PMID 18948301]; Resveratrol [PMID 23557933]; acetylsalicylic acid [PMID 20514442]; aristolochic acid A [PMID 33212167]; atrazine [PMID 22378314]; benzo[a]pyrene [PMID 20106945, 27901495, 32234424]; beta-carotene [PMID 17034753]; biphenyl-4-amine [PMID 24857880]; bortezomib [PMID 20977926]; bromoacetate [PMID 19753638]; calcitriol [PMID 21592394]; camptothecin [PMID 24792648]; cannabidiol [PMID 36519830]; cisplatin [PMID 27594783]; cyclosporin A [PMID 21632981]; dioxygen [PMID 26516004]; doxorubicin [PMID 36634904]; ethanol [PMID 29432896].
XRCC3 is affected by etoposide [PMID 16417649]; hydrogen peroxide [PMID 22539617]; myristicin [PMID 24792648]; potassium bromate [PMID 22539617]; quercetin [PMID 21632981]; sodium arsenite [PMID 16014739, 34032870]; sunitinib [PMID 31533062]; tamoxifen [PMID 15590111]; temozolomide [PMID 31758290]; testosterone [PMID 21592394]; troglitazone [PMID 19140230].
XRCC3 is in a complex with RORA.